3-4-dihydroxy-2-butanone4-phosphate (cpd11225) in ModelSEED biochemistry

formula C4H7O6P, charge -2, mass 183.0; SMILES CC(=O)[C@H](O)COP(=O)([O-])[O-]; InChIKey OKYHYXLCTGGOLM-SCSAIBSYSA-L

Synonyms: 1-Deoxy-L-glycero-tetrulose 4-phosphate; 1-deoxy-L-glycero-tetrulose 4-phosphate; 2-Hydroxy-3-oxobutyl phosphate; 3,4-Dihydroxy-2-butanone 4-phosphate; 3,4-dihydroxy-2-butanone 4-phosphate; 3,4-dihydroxy-2-butanone-4-P; 3,4-dihydroxy-2-butanone-4-phosphate; L-3,4-Dihydroxybutan-2-one 4-phosphate

KEGG C15556; MetaCyc DIHYDROXY-BUTANONE-P; BiGG db4p

Formed in:
- D-Ribulose5-phosphate => Formate + H+ + 3-4-dihydroxy-2-butanone4-phosphate (rxn05040, EC 4.1.99.12)
- 3-4-dihydroxy-2-butanone4-phosphate [inside] <=> 3-4-dihydroxy-2-butanone4-phosphate [outside] (rxn13779)
- ribose-5-phosphate => Formate + H+ + 3-4-dihydroxy-2-butanone4-phosphate (rxn13905)
- O2 + Phosphate + 4 H+ + 6-7-Dimethyl-8--1-D-ribityllumazine => 4--1-D-Ribitylamino-5-aminouracil + 3-4-dihydroxy-2-butanone4-phosphate (rxn30727)
- alpha-D-Ribose 5-phosphate => Formate + H+ + 3-4-dihydroxy-2-butanone4-phosphate (rxn35475)
Consumed in:
- 4--1-D-Ribitylamino-5-aminouracil + 3-4-dihydroxy-2-butanone4-phosphate => 2 H2O + Phosphate + 6-7-Dimethyl-8--1-D-ribityllumazine (rxn03080, EC 2.5.1.78)
- 3-4-dihydroxy-2-butanone4-phosphate + 4-(1-D-Ribitylamino)-5-aminouracil <=> 2 H2O + Phosphate + 6-7-Dimethyl-8--1-D-ribityllumazine (rxn30056, EC 2.5.1.9)